KIAA0226: innate immunity interactions
Curated in InnateDB. Organism: Homo sapiens.

BECN1 interacts with KIAA0226 (physical association). tandem affinity purification, epithelial cell, breast adenocarcinoma cell line, PMID 19270696; anti tag coimmunoprecipitation, epithelial cell, breast adenocarcinoma cell line, PMID 19270696; affinity chromatography technology, PMID 20562859; affinity chromatography technology, PMID 19270696; affinity chromatography technology, PMID 24980960
CYBA interacts with KIAA0226 (physical association). pull down, epithelial cell, embryonic kidney cell line, PMID 22423966
CYBA physically interacts with KIAA0226 (physical interaction). pull down, PMID 22423966
Complex of 3 interactors (physical association). anti bait coimmunoprecipitation, monocyte, peripheral blood, PMID 22423966
Complex of 3 interactors (physical association). anti bait coimmunoprecipitation, monocyte, peripheral blood, PMID 22423967
Complex of 3 interactors (physical association). anti tag coimmunoprecipitation, epithelial cell, embryonic kidney cell line, PMID 22423967
Complex of 5 interactors (physical association). anti tag coimmunoprecipitation, macrophage, ascites, PMID 22423966
Complex of 5 interactors (physical association). anti tag coimmunoprecipitation, macrophage, ascites, PMID 22423967
Complex of 5 interactors (physical association). coimmunoprecipitation, epithelial cell, embryonic kidney cell line, PMID 19270696
Complex of 9 interactors (physical association). anti tag coimmunoprecipitation, monocyte, peripheral blood, PMID 22423967
KIAA0226 interacts with Becn1 (physical association). anti tag coimmunoprecipitation, macrophage, ascites, PMID 22423967
KIAA0226 interacts with CARD9 (physical association). anti bait coimmunoprecipitation, monocyte, peripheral blood, PMID 22423967
KIAA0226 interacts with Card9 (physical association). anti tag coimmunoprecipitation, macrophage, ascites, PMID 22423967
KIAA0226 interacts with Cyba (physical association). anti tag coimmunoprecipitation, macrophage, ascites, PMID 22423967; anti tag coimmunoprecipitation, macrophage, ascites, PMID 22423966
KIAA0226 interacts with Ywhab (physical association). anti tag coimmunoprecipitation, macrophage, ascites, PMID 22423967
TECPR1 interacts with KIAA0226 (physical association). anti tag coimmunoprecipitation, epithelial cell, embryonic kidney cell line, PMID 21575909